Putrescine biosynthesis via L-ornithine pathway in Rattus norvegicus (Rat)

Class: Amine and polyamine biosynthesis

Sub-pathway: putrescine from L-ornithine
Step 1 of 1: Ornithine decarboxylase, gene Odc1, UniProt P09057, EC 4.1.1.17
  L-ornithine + H(+) = putrescine + CO2 [RHEA:22964]
  Cofactors: pyridoxal 5'-phosphate
  Regulation: Inhibited by antizymes (AZs) OAZ1, OAZ2 and OAZ3 in response to polyamine levels. AZs inhibit the assembly of the functional homodimer by binding to ODC monomers. Additionally, OAZ1 targets ODC monomers for ubiquitin-independent proteolytic destruction by the 26S proteasome.
  Function: Catalyzes the first and rate-limiting step of polyamine biosynthesis that converts ornithine into putrescine, which is the precursor for the polyamines, spermidine and spermine. Polyamines are essential for cell proliferation and are implicated in cellular processes, ranging from DNA replication to apoptosis.
